(2S,3R)-4-(2-aminophenyl)-2-amino-3-hydroxy-4-oxobutanoate (cpd33369) in ModelSEED biochemistry

formula C10H12N2O4, charge 0, mass 224.216; SMILES Nc1ccccc1C(=O)[C@H](O)[C@H]([NH3+])C(=O)[O-]; InChIKey MEMLLRTVGBILJW-IONNQARKSA-N

Synonyms: (R)-beta-hydroxy-L-kynurenine

MetaCyc CPD-18532

Formed in:
- H2O + (R)-N-formyl-beta-hydroxy-L-kynurenine => Formate + H+ + (2S,3R)-4-(2-aminophenyl)-2-amino-3-hydroxy-4-oxobutanoate (rxn45594)
Consumed in:
- 2-Oxoglutarate + (2S,3R)-4-(2-aminophenyl)-2-amino-3-hydroxy-4-oxobutanoate <=> L-Glutamate + (3R)-4-(2-aminophenyl)-3-hydroxy-2,4-dioxobutanoate (rxn43739)
- H2O + FAD + (2S,3R)-4-(2-aminophenyl)-2-amino-3-hydroxy-4-oxobutanoate <=> 2 H+ + FADH2 + (2S,3R)-2-[(2-aminophenyl)amino]-3-carboxy-3-hydroxypropanoate (rxn47935, EC 2.6.99.-)